RHEA:14433: CCA tRNA nucleotidyltransferase (part 1 of 2)

Enzyme classification: EC 2.7.7.72, CCA tRNA nucleotidyltransferase
Equation: a tRNA precursor + 2 CTP + ATP = a tRNA with a 3' CCA end + 3 diphosphate
Left side:
- a tRNA precursor: GENERIC:10465; reactive part a 3'-terminal ribonucleotide residue (CHEBI:74896)
- ATP [ATP(4−)]: CHEBI:30616; formula C10H12N5O13P3, charge -4; SMILES Nc1ncnc2c1ncn2[C@@H]1O[C@H](COP(=O)([O-])OP(=O)([O-])OP(=O)([O-])[O-])[C@@H](O)[C@H]1O
- 2 x CTP [CTP(4−)]: CHEBI:37563; formula C9H12N3O14P3, charge -4; SMILES Nc1ccn([C@@H]2O[C@H](COP(=O)([O-])OP(=O)([O-])OP(=O)([O-])[O-])[C@@H](O)[C@H]2O)c(=O)n1
Right side:
- a tRNA with a 3' CCA end: GENERIC:10468; reactive part tRNA 3'-terminal nucleotidyl-cytidyl-cytidyl-adenosine residue (CHEBI:83071)
- 3 x diphosphate [diphosphate(3−)]: CHEBI:33019; formula HO7P2, charge -3; SMILES O=P([O-])([O-])OP(=O)([O-])O
Reaction SMILES (left to right): *[C@@H]1O[C@H](COP(*)(=O)[O-])[C@@H](O)[C@H]1O.NC1=NC(=O)N([C@@H]2O[C@H](COP(=O)([O-])OP(=O)([O-])OP(=O)([O-])[O-])[C@@H](O)[C@H]2O)C=C1.NC1=NC(=O)N([C@@H]2O[C@H](COP(=O)([O-])OP(=O)([O-])OP(=O)([O-])[O-])[C@@H](O)[C@H]2O)C=C1.NC1=NC=NC2=C1N=CN2[C@@H]1O[C@H](COP(=O)([O-])OP(=O)([O-])OP(=O)([O-])[O-])[C@@H](O)[C@H]1O>>*[C@@H]1O[C@H](COP(*)(=O)[O-])[C@@H](OP(=O)([O-])OC[C@H]2O[C@@H](N3C=CC(N)=NC3=O)[C@H](O)[C@@H]2OP(=O)([O-])OC[C@H]2O[C@@H](N3C=CC(N)=NC3=O)[C@H](O)[C@@H]2OP(=O)([O-])OC[C@H]2O[C@@H](N3C=NC4=C3N=CN=C4N)[C@H](O)[C@@H]2O)[C@H]1O.O=P([O-])([O-])OP(=O)([O-])O.O=P([O-])([O-])OP(=O)([O-])O.O=P([O-])([O-])OP(=O)([O-])O
Status: approved, chemically balanced.
Gene Ontology function: GO:0004810 CCA tRNA nucleotidyltransferase activity
Cross-references: EcoCyc TRNA-CYTIDYLYLTRANSFERASE-RXN; MetaCyc TRNA-CYTIDYLYLTRANSFERASE-RXN; KEGG R09382

Enzymes curated in Swiss-Prot (363 proteins, 363 organisms):
- Archaeoglobus fulgidus (strain ATCC 49558 / DSM 4304 / JCM 9628 / NBRC 100126 / VC-16): cca, CCA-adding enzyme (O28126; physiological direction left-to-right; experimental; PMID:14592988, PMID:25640237)
- Escherichia coli (strain K12): cca, Multifunctional CCA protein (P06961; experimental; PMID:3516995)
- Homo sapiens (Human): TRNT1, CCA tRNA nucleotidyltransferase 1, mitochondrial (Q96Q11; physiological direction left-to-right; experimental; PMID:11504732, PMID:25193871, PMID:25640237, PMID:25652405, PMID:29454993, PMID:30959222, PMID:34023389)
- Saccharolobus shibatae (strain ATCC 51178 / DSM 5389 / JCM 8931 / NBRC 15437 / B12) (Sulfolobus shibatae): cca, CCA-adding enzyme (P77978; experimental; PMID:8809016)
- Saccharomyces cerevisiae (strain ATCC 204508 / S288c) (Baker's yeast): CCA1, CCA tRNA nucleotidyltransferase, mitochondrial (P21269; experimental; PMID:1634528)
- Acidovorax ebreus (strain TPSY) (Diaphorobacter sp. (strain TPSY)): cca, Multifunctional CCA protein (B9MCK1; by sequence model)
- Acidovorax sp. (strain JS42): cca, Multifunctional CCA protein (A1W3D0; by sequence model)
- Acinetobacter baumannii (strain AB0057): cca, Multifunctional CCA protein (B7I3L8; by sequence model)
- Acinetobacter baumannii (strain AB307-0294): cca, Multifunctional CCA protein (B7GZN3; by sequence model)
- Acinetobacter baumannii (strain ACICU): cca, Multifunctional CCA protein (B2HV23; by sequence model)
- Acinetobacter baumannii (strain ATCC 17978 / DSM 105126 / CIP 53.77 / LMG 1025 / NCDC KC755 / 5377): cca, Multifunctional CCA protein (A3M767; by sequence model)
- Acinetobacter baumannii (strain AYE): cca, Multifunctional CCA protein (B0VBE4; by sequence model)
- Acinetobacter baumannii (strain SDF): cca, Multifunctional CCA protein (B0VUU0; by sequence model)
- Acinetobacter baylyi (strain ATCC 33305 / BD413 / ADP1): cca, Multifunctional CCA protein (Q6FA38; by sequence model)
- Actinobacillus pleuropneumoniae serotype 5b (strain L20): cca, Multifunctional CCA protein (A3N0S5; by sequence model)
- Actinobacillus pleuropneumoniae serotype 7 (strain AP76): cca, Multifunctional CCA protein (B3GXR2; by sequence model)
- Actinobacillus succinogenes (strain ATCC 55618 / DSM 22257 / CCUG 43843 / 130Z): cca, CCA-adding enzyme (A6VN94; by sequence model)
- Aeromonas hydrophila: cca, CCA-adding enzyme (P45749; by similarity)
- Aeromonas hydrophila subsp. hydrophila (strain ATCC 7966 / DSM 30187 / BCRC 13018 / CCUG 14551 / JCM 1027 / KCTC 2358 / NCIMB 9240 / NCTC 8049): cca, Multifunctional CCA protein (A0KPN1; by sequence model)
- Aeromonas salmonicida (strain A449): cca, Multifunctional CCA protein (A4SIG1; by sequence model)
- Aeropyrum pernix (strain ATCC 700893 / DSM 11879 / JCM 9820 / NBRC 100138 / K1): cca, CCA-adding enzyme (Q9YB04; by sequence model)
- Alcanivorax borkumensis (strain ATCC 700651 / DSM 11573 / NCIMB 13689 / SK2): cca, Multifunctional CCA protein (Q0VMU8; by sequence model)
- Aliivibrio fischeri (strain ATCC 700601 / ES114) (Vibrio fischeri): cca, Multifunctional CCA protein (Q5E2K7; by sequence model)
- Aliivibrio fischeri (strain MJ11) (Vibrio fischeri): cca, Multifunctional CCA protein (B5FB77; by sequence model)
- Aliivibrio salmonicida (strain LFI1238) (Vibrio salmonicida (strain LFI1238)): cca, Multifunctional CCA protein (B6EM10; by sequence model)
- Alkalilimnicola ehrlichii (strain ATCC BAA-1101 / DSM 17681 / MLHE-1): cca, Multifunctional CCA protein (Q0ACP8; by sequence model)
- Alteromonas mediterranea (strain DSM 17117 / CIP 110805 / LMG 28347 / Deep ecotype): cca, CCA-adding enzyme (B4RVV4; by sequence model)
- Anoxybacillus flavithermus (strain DSM 21510 / WK1): cca, CCA-adding enzyme (B7GHS8; by sequence model)
- Aromatoleum aromaticum (strain DSM 19018 / LMG 30748 / EbN1) (Azoarcus sp. (strain EbN1)): cca, Multifunctional CCA protein (Q5P3T0; by sequence model)
- Azoarcus olearius: cca, Multifunctional CCA protein (A1K2Q5; by sequence model)
- Azotobacter vinelandii (strain DJ / ATCC BAA-1303): cca, Multifunctional CCA protein (C1DIX6; by sequence model)
- Bacillus anthracis: cca, CCA-adding enzyme (Q81ST6; by sequence model)
- Bacillus anthracis (strain A0248): cca, CCA-adding enzyme (C3P5Q6; by sequence model)
- Bacillus anthracis (strain CDC 684 / NRRL 3495): cca, CCA-adding enzyme (C3L8Q3; by sequence model)
- Bacillus cereus (strain 03BB102): cca, CCA-adding enzyme (C1EN33; by sequence model)
- Bacillus cereus (strain AH187): cca, CCA-adding enzyme (B7HL50; by sequence model)
- Bacillus cereus (strain AH820): cca, CCA-adding enzyme (B7JH21; by sequence model)
- Bacillus cereus (strain ATCC 10987 / NRS 248): cca, CCA-adding enzyme (Q73AV7; by sequence model)
- Bacillus cereus (strain ATCC 14579 / DSM 31 / CCUG 7414 / JCM 2152 / NBRC 15305 / NCIMB 9373 / NCTC 2599 / NRRL B-3711): cca, CCA-adding enzyme (Q81FP0; by sequence model)
- Bacillus cereus (strain B4264): cca, CCA-adding enzyme (B7HHU0; by sequence model)
- Bacillus cereus (strain G9842): cca, CCA-adding enzyme (B7IPB4; by sequence model)
- Bacillus cereus (strain Q1): cca, CCA-adding enzyme (B9IVQ9; by sequence model)
- Bacillus cereus (strain ZK / E33L): cca, CCA-adding enzyme (Q63DJ6; by sequence model)
- Bacillus cytotoxicus (strain DSM 22905 / CIP 110041 / 391-98 / NVH 391-98): cca, CCA-adding enzyme (A7GN74; by sequence model)
- Bacillus licheniformis (strain ATCC 14580 / DSM 13 / JCM 2505 / CCUG 7422 / NBRC 12200 / NCIMB 9375 / NCTC 10341 / NRRL NRS-1264 / Gibson 46): cca, CCA-adding enzyme (Q65I54; by sequence model)
- Bacillus mycoides (strain KBAB4) (Bacillus weihenstephanensis): cca, CCA-adding enzyme (A9VME7; by sequence model)
- Bacillus pumilus (strain SAFR-032): cca, CCA-adding enzyme (A8FEH9; by sequence model)
- Bacillus subtilis (strain 168): cca, CCA-adding enzyme (P42977)
- Bacillus thuringiensis subsp. konkukian (strain 97-27): cca, CCA-adding enzyme (Q6HL19; by sequence model)
- Bacillus velezensis (strain DSM 23117 / BGSC 10A6 / LMG 26770 / FZB42) (Bacillus amyloliquefaciens subsp. plantarum): cca, CCA-adding enzyme (A7Z5Z6; by sequence model)
- Baumannia cicadellinicola subsp. Homalodisca coagulata: cca, Multifunctional CCA protein (Q1LSL7; by sequence model)
- Blochmanniella floridana: cca, CCA-adding enzyme (Q7U350; by sequence model)
- Blochmanniella pennsylvanica (strain BPEN): cca, CCA-adding enzyme (Q493X4; by sequence model)
- Bordetella bronchiseptica (strain ATCC BAA-588 / NCTC 13252 / RB50) (Alcaligenes bronchisepticus): cca, CCA-adding enzyme (Q7U391; by sequence model)
- Bordetella parapertussis (strain 12822 / ATCC BAA-587 / NCTC 13253): cca, CCA-adding enzyme (Q7U367; by sequence model)
- Bordetella pertussis (strain Tohama I / ATCC BAA-589 / NCTC 13251): cca, CCA-adding enzyme (Q7U358; by sequence model)
- Buchnera aphidicola subsp. Acyrthosiphon pisum (strain 5A): cca, CCA-adding enzyme (B8D8L9; by sequence model)
- Buchnera aphidicola subsp. Acyrthosiphon pisum (strain APS) (Acyrthosiphon pisum symbiotic bacterium): cca, CCA-adding enzyme (P57169; by sequence model)
- Buchnera aphidicola subsp. Acyrthosiphon pisum (strain Tuc7): cca, CCA-adding enzyme (B8D6X3; by sequence model)
- Buchnera aphidicola subsp. Baizongia pistaciae (strain Bp): cca, CCA-adding enzyme (Q89B06; by sequence model)
- Buchnera aphidicola subsp. Cinara cedri (strain Cc): cca, CCA-adding enzyme (Q058D0; by sequence model)
- Buchnera aphidicola subsp. Schizaphis graminum (strain Sg): cca, CCA-adding enzyme (Q8KA53; by sequence model)
- Burkholderia ambifaria (strain ATCC BAA-244 / DSM 16087 / CCUG 44356 / LMG 19182 / AMMD) (Burkholderia cepacia (strain AMMD)): cca, Multifunctional CCA protein (Q0BB41; by sequence model)
- Burkholderia ambifaria (strain MC40-6): cca, Multifunctional CCA protein (B1YPB3; by sequence model)
- Burkholderia cenocepacia (strain ATCC BAA-245 / DSM 16553 / LMG 16656 / NCTC 13227 / J2315 / CF5610) (Burkholderia cepacia (strain J2315)): cca, Multifunctional CCA protein (B4E8K1; by sequence model)
- Burkholderia cenocepacia (strain HI2424): cca, Multifunctional CCA protein (A0KBA2; by sequence model)
- Burkholderia lata (strain ATCC 17760 / DSM 23089 / LMG 22485 / NCIMB 9086 / R18194 / 383): cca, Multifunctional CCA protein (Q39C44; by sequence model)
- Burkholderia mallei (strain ATCC 23344): cca, Multifunctional CCA protein (Q62EU1; by sequence model)
- Burkholderia mallei (strain NCTC 10229): cca, Multifunctional CCA protein (A2S800; by sequence model)
- Burkholderia mallei (strain NCTC 10247): cca, Multifunctional CCA protein (A3MRJ1; by sequence model)
- Burkholderia mallei (strain SAVP1): cca, Multifunctional CCA protein (A1V7S8; by sequence model)
- Burkholderia multivorans (strain ATCC 17616 / 249): cca, Multifunctional CCA protein (A9ABP3; by sequence model)
- Burkholderia orbicola (strain AU 1054): cca, Multifunctional CCA protein (Q1BST9; by sequence model)
- Burkholderia orbicola (strain MC0-3): cca, Multifunctional CCA protein (B1JZZ7; by sequence model)
- Burkholderia pseudomallei (strain 1106a): cca, Multifunctional CCA protein (A3NQD4; by sequence model)
- Burkholderia pseudomallei (strain 668): cca, Multifunctional CCA protein (A3N4P2; by sequence model)
- Burkholderia pseudomallei (strain K96243): cca, Multifunctional CCA protein (Q63YC3; by sequence model)
- Burkholderia vietnamiensis (strain G4 / LMG 22486) (Burkholderia cepacia (strain R1808)): cca, Multifunctional CCA protein (A4JIK4; by sequence model)
- Candida glabrata (strain ATCC 2001 / BCRC 20586 / JCM 3761 / NBRC 0622 / NRRL Y-65 / CBS 138) (Yeast) (Nakaseomyces glabratus): CCA1, CCA tRNA nucleotidyltransferase, mitochondrial (Q9P4S5; by similarity)
- Chromobacterium violaceum (strain ATCC 12472 / DSM 30191 / JCM 1249 / CCUG 213 / NBRC 12614 / NCIMB 9131 / NCTC 9757 / MK): cca, Multifunctional CCA protein (Q7MBF4; by sequence model)
- Citrobacter koseri (strain ATCC BAA-895 / CDC 4225-83 / SGSC4696): cca, Multifunctional CCA protein (A8APT7; by sequence model)
- Coxiella burnetii (strain Dugway 5J108-111): cca, CCA-adding enzyme (A9KEZ9; by sequence model)
- Coxiella burnetii (strain RSA 331 / Henzerling II): cca, CCA-adding enzyme (A9NAS1; by sequence model)
- Coxiella burnetii (strain RSA 493 / Nine Mile phase I): cca, CCA-adding enzyme (Q820V9; by sequence model)
- Cronobacter sakazakii (strain ATCC BAA-894) (Enterobacter sakazakii): cca, Multifunctional CCA protein (A7MJU1; by sequence model)
- Cupriavidus metallidurans (strain ATCC 43123 / DSM 2839 / NBRC 102507 / CH34) (Ralstonia metallidurans): cca, Multifunctional CCA protein (Q1LS11; by sequence model)
- Cupriavidus necator (strain ATCC 17699 / DSM 428 / KCTC 22496 / NCIMB 10442 / H16 / Stanier 337) (Ralstonia eutropha): cca, Multifunctional CCA protein (Q0KF16; by sequence model)
- Cupriavidus pinatubonensis (strain JMP 134 / LMG 1197) (Cupriavidus necator (strain JMP 134)): cca, Multifunctional CCA protein (Q476S9; by sequence model)
- Cupriavidus taiwanensis (strain DSM 17343 / BCRC 17206 / CCUG 44338 / CIP 107171 / LMG 19424 / R1) (Ralstonia taiwanensis (strain LMG 19424)): cca, Multifunctional CCA protein (B2AGH1; by sequence model)
- Danio rerio (Zebrafish) (Brachydanio rerio): trnt1, CCA tRNA nucleotidyltransferase 1, mitochondrial (F6NXI9; physiological direction left-to-right; by similarity)
- Dechloromonas aromatica (strain RCB): cca, Multifunctional CCA protein (Q477X0; by sequence model)
- Ectopseudomonas mendocina (strain ymp) (Pseudomonas mendocina): cca, Multifunctional CCA protein (A4XZK2; by sequence model)
- Edwardsiella ictaluri (strain 93-146): cca, Multifunctional CCA protein (C5BHG5; by sequence model)
- Enterobacter sp. (strain 638): cca, Multifunctional CCA protein (A4WEI8; by sequence model)
- Enterococcus faecalis (strain ATCC 700802 / V583): cca, CCA-adding enzyme (Q834S5; by sequence model)
- Erwinia tasmaniensis (strain DSM 17950 / CFBP 7177 / CIP 109463 / NCPPB 4357 / Et1/99): cca, Multifunctional CCA protein (B2VGJ4; by sequence model)
- Escherichia coli (strain 55989 / EAEC): cca, Multifunctional CCA protein (B7LGZ2; by sequence model)
- Escherichia coli (strain ATCC 8739 / DSM 1576 / NBRC 3972 / NCIMB 8545 / WDCM 00012 / Crooks): cca, Multifunctional CCA protein (B1IRR0; by sequence model)
- Escherichia coli (strain K12 / DH10B): cca, Multifunctional CCA protein (B1XG61; by sequence model)
- Escherichia coli (strain K12 / MC4100 / BW2952): cca, Multifunctional CCA protein (C4ZQX3; by sequence model)
- Escherichia coli (strain SE11): cca, Multifunctional CCA protein (B6I427; by sequence model)
- Escherichia coli (strain SMS-3-5 / SECEC): cca, Multifunctional CCA protein (B1LF48; by sequence model)
- Escherichia coli (strain UTI89 / UPEC): cca, Multifunctional CCA protein (Q1R6S5; by sequence model)
- Escherichia coli O127:H6 (strain E2348/69 / EPEC): cca, Multifunctional CCA protein (B7UIW4; by sequence model)
- Escherichia coli O139:H28 (strain E24377A / ETEC): cca, Multifunctional CCA protein (A7ZRT7; by sequence model)
- Escherichia coli O157:H7: cca, Multifunctional CCA protein (Q8XBL4; by sequence model)
- Escherichia coli O157:H7 (strain EC4115 / EHEC): cca, Multifunctional CCA protein (B5YR96; by sequence model)
- Escherichia coli O17:K52:H18 (strain UMN026 / ExPEC): cca, Multifunctional CCA protein (B7ND45; by sequence model)
- Escherichia coli O1:K1 / APEC: cca, Multifunctional CCA protein (A1AFX8; by sequence model)
- Escherichia coli O45:K1 (strain S88 / ExPEC): cca, Multifunctional CCA protein (B7MAD3; by sequence model)
- Escherichia coli O6:H1 (strain CFT073 / ATCC 700928 / UPEC): cca, Multifunctional CCA protein (Q8CXX6; by sequence model)
- Escherichia coli O6:K15:H31 (strain 536 / UPEC): cca, Multifunctional CCA protein (Q0TD50; by sequence model)
- Escherichia coli O7:K1 (strain IAI39 / ExPEC): cca, Multifunctional CCA protein (B7NJR9; by sequence model)
- Escherichia coli O8 (strain IAI1): cca, Multifunctional CCA protein (B7LZK6; by sequence model)
- Escherichia coli O81 (strain ED1a): cca, Multifunctional CCA protein (B7N0K6; by sequence model)
- Escherichia coli O9:H4 (strain HS): cca, Multifunctional CCA protein (A8A4L0; by sequence model)
- Escherichia fergusonii (strain ATCC 35469 / DSM 13698 / CCUG 18766 / IAM 14443 / JCM 21226 / LMG 7866 / NBRC 102419 / NCTC 12128 / CDC 0568-73): cca, Multifunctional CCA protein (B7LQD4; by sequence model)
- Francisella novicida: cca, CCA tRNA nucleotidyltransferase (Q47907; by similarity)
- Francisella tularensis subsp. novicida (strain ATCC 15482 / CCUG 33449 / U112): cca, CCA-adding enzyme (A0Q8A2; by sequence model)
- Francisella tularensis subsp. tularensis (strain FSC 198): cca, CCA-adding enzyme (Q14JW7; by sequence model)
- Francisella tularensis subsp. tularensis (strain SCHU S4 / Schu 4): cca, CCA-adding enzyme (Q5NIG4; by sequence model)
- Geobacillus kaustophilus (strain HTA426): cca, CCA-adding enzyme (Q5KXX0; by sequence model)
- Geobacillus sp. (strain WCH70): cca, CCA-adding enzyme (C5D3B5; by sequence model)
- Geobacillus stearothermophilus (Bacillus stearothermophilus): cca, CCA-adding enzyme (Q7SIB1; by similarity)
- Geobacillus thermodenitrificans (strain NG80-2): cca, CCA-adding enzyme (A4IQ63; by sequence model)
- Haemophilus ducreyi (strain 35000HP / ATCC 700724): cca, Multifunctional CCA protein (Q9L7A3; by sequence model)
- Haemophilus influenzae (strain ATCC 51907 / DSM 11121 / KW20 / Rd): cca, Multifunctional CCA protein (P45269; by sequence model)
- Haemophilus influenzae (strain PittEE): cca, Multifunctional CCA protein (A5UCK0; by sequence model)
- Haemophilus influenzae (strain PittGG): cca, Multifunctional CCA protein (A5UJ23; by sequence model)
- Hahella chejuensis (strain KCTC 2396): cca, Multifunctional CCA protein (Q2SM94; by sequence model)
- Haloarcula marismortui (strain ATCC 43049 / DSM 3752 / JCM 8966 / VKM B-1809) (Halobacterium marismortui): cca, CCA-adding enzyme (Q5V030; by sequence model)
- Halobacterium salinarum (strain ATCC 29341 / DSM 671 / R1): cca, CCA-adding enzyme (B0R2Q7; by sequence model)
- Halobacterium salinarum (strain ATCC 700922 / JCM 11081 / NRC-1) (Halobacterium halobium): cca, CCA-adding enzyme (Q9HSP6; by sequence model)
- Halorhodospira halophila (strain DSM 244 / SL1) (Ectothiorhodospira halophila (strain DSM 244 / SL1)): cca, Multifunctional CCA protein (A1WZI2; by sequence model)
- Halorubrum lacusprofundi (strain ATCC 49239 / DSM 5036 / JCM 8891 / ACAM 34): cca, CCA-adding enzyme (B9LS95; by sequence model)
- Hamiltonella defensa subsp. Acyrthosiphon pisum (strain 5AT): cca, CCA-adding enzyme (C4K6G4; by sequence model)
- Herminiimonas arsenicoxydans: cca, Multifunctional CCA protein (A4G969; by sequence model)
- Hydrogenovibrio crunogenus (strain DSM 25203 / XCL-2) (Thiomicrospira crunogena): cca, Multifunctional CCA protein (Q31J37; by sequence model)
- Idiomarina loihiensis (strain ATCC BAA-735 / DSM 15497 / L2-TR): cca, CCA-adding enzyme (Q5QY23; by sequence model)
- Janthinobacterium sp. (strain Marseille) (Minibacterium massiliensis): cca, Multifunctional CCA protein (A6T2Y3; by sequence model)
- Klebsiella pneumoniae subsp. pneumoniae (strain ATCC 700721 / MGH 78578): cca, Multifunctional CCA protein (A6TE35; by sequence model)
- Klebsiella variicola (strain 342) (Klebsiella pneumoniae): cca, Multifunctional CCA protein (B5XU35; by sequence model)
- Lacticaseibacillus casei (strain BL23) (Lactobacillus casei): cca, CCA-adding enzyme (B3WE84; by sequence model)
- Lacticaseibacillus paracasei (strain ATCC 334 / BCRC 17002 / CCUG 31169 / CIP 107868 / KCTC 3260 / NRRL B-441) (Lactobacillus paracasei): cca, CCA-adding enzyme (Q039G0; by sequence model)
- Lactiplantibacillus plantarum (strain ATCC BAA-793 / NCIMB 8826 / WCFS1) (Lactobacillus plantarum): cca, CCA-adding enzyme (Q88W02; by sequence model)
- Lactobacillus acidophilus (strain ATCC 700396 / NCK56 / N2 / NCFM): cca, CCA-adding enzyme (Q5FKF0; by sequence model)
- Lactobacillus delbrueckii subsp. bulgaricus (strain ATCC 11842 / DSM 20081 / BCRC 10696 / JCM 1002 / NBRC 13953 / NCIMB 11778 / NCTC 12712 / WDCM 00102 / Lb 14): cca, CCA-adding enzyme (Q1G9U3; by sequence model)
- Lactobacillus delbrueckii subsp. bulgaricus (strain ATCC BAA-365 / Lb-18): cca, CCA-adding enzyme (Q049Z4; by sequence model)
- Lactobacillus gasseri (strain ATCC 33323 / DSM 20243 / BCRC 14619 / CIP 102991 / JCM 1131 / KCTC 3163 / NCIMB 11718 / NCTC 13722 / AM63): cca, CCA-adding enzyme (Q043S5; by sequence model)
- Lactobacillus helveticus (strain DPC 4571): cca, CCA-adding enzyme (A8YV39; by sequence model)
- Lactobacillus johnsonii (strain CNCM I-12250 / La1 / NCC 533): cca, CCA-adding enzyme (Q74JK7; by sequence model)
- Lactococcus lactis subsp. cremoris (strain MG1363): cca, CCA-adding enzyme (A2RJT1; by sequence model)
- Lactococcus lactis subsp. cremoris (strain SK11): cca, CCA-adding enzyme (Q02Y22; by sequence model)
- Lactococcus lactis subsp. lactis (strain IL1403) (Streptococcus lactis): cca, CCA-adding enzyme (Q9CFC2; by sequence model)
- Laribacter hongkongensis (strain HLHK9): cca, Multifunctional CCA protein (C1DAG2; by sequence model)
- Latilactobacillus sakei subsp. sakei (strain 23K) (Lactobacillus sakei subsp. sakei): cca, CCA-adding enzyme (Q38WX5; by sequence model)
- Legionella pneumophila (strain Lens): cca, Multifunctional CCA protein (Q5WT58; by sequence model)
- Legionella pneumophila (strain Paris): cca, Multifunctional CCA protein (Q5X1E5; by sequence model)
- Legionella pneumophila subsp. pneumophila (strain Philadelphia 1 / ATCC 33152 / DSM 7513): cca, Multifunctional CCA protein (Q5ZRX9; by sequence model)
- Leptothrix cholodnii (strain ATCC 51168 / LMG 8142 / SP-6) (Leptothrix discophora (strain SP-6)): cca, Multifunctional CCA protein (B1Y634; by sequence model)
- Leuconostoc citreum (strain KM20): cca, CCA-adding enzyme (B1MYC1; by sequence model)
- Leuconostoc mesenteroides subsp. mesenteroides (strain ATCC 8293 / DSM 20343 / BCRC 11652 / CCM 1803 / JCM 6124 / NCDO 523 / NBRC 100496 / NCIMB 8023 / NCTC 12954 / NRRL B-1118 / 37Y): cca, CCA-adding enzyme (Q03Y57; by sequence model)
- Levilactobacillus brevis (strain ATCC 367 / BCRC 12310 / CIP 105137 / JCM 1170 / LMG 11437 / NCIMB 947 / NCTC 947) (Lactobacillus brevis): cca, CCA-adding enzyme (Q03S97; by sequence model)
- Ligilactobacillus salivarius (strain UCC118) (Lactobacillus salivarius): cca, CCA-adding enzyme (Q1WU19; by sequence model)
- Limosilactobacillus fermentum (strain NBRC 3956 / LMG 18251) (Lactobacillus fermentum): cca, CCA-adding enzyme (B2GC39; by sequence model)
- Limosilactobacillus reuteri (strain DSM 20016) (Lactobacillus reuteri): cca, CCA-adding enzyme (A5VJK7; by sequence model)
- Limosilactobacillus reuteri subsp. reuteri (strain JCM 1112) (Lactobacillus reuteri): cca, CCA-adding enzyme (B2G721; by sequence model)
- Listeria innocua serovar 6a (strain ATCC BAA-680 / CLIP 11262): cca, CCA-adding enzyme (Q92AA3; by sequence model)
- Listeria monocytogenes serotype 4a (strain HCC23): cca, CCA-adding enzyme (B8DC21; by sequence model)
- Listeria monocytogenes serotype 4b (strain CLIP80459): cca, CCA-adding enzyme (C1KWK5; by sequence model)
- Listeria monocytogenes serotype 4b (strain F2365): cca, CCA-adding enzyme (Q71YB0; by sequence model)
- Listeria monocytogenes serovar 1/2a (strain ATCC BAA-679 / EGD-e): cca, CCA-adding enzyme (Q8Y5Z8; by sequence model)
- Listeria welshimeri serovar 6b (strain ATCC 35897 / DSM 20650 / CCUG 15529 / CIP 8149 / NCTC 11857 / SLCC 5334 / V8): cca, CCA-adding enzyme (A0AK10; by sequence model)
- Mannheimia succiniciproducens (strain KCTC 0769BP / MBEL55E): cca, Multifunctional CCA protein (Q65Q41; by sequence model)
- Marinobacter nauticus (strain ATCC 700491 / DSM 11845 / VT8) (Marinobacter aquaeolei): cca, CCA-adding enzyme (A1U5G5; by sequence model)
- Methanocaldococcus jannaschii (strain ATCC 43067 / DSM 2661 / JAL-1 / JCM 10045 / NBRC 100440) (Methanococcus jannaschii): cca, CCA-adding enzyme (Q58511; by sequence model)
- Methanococcus maripaludis (strain C5 / ATCC BAA-1333): cca, CCA-adding enzyme (A4FXY2; by sequence model)
